(S)-nandinine (cpd32648) in ModelSEED biochemistry

formula C19H19NO4, charge 0, mass 325.363; SMILES COc1ccc2c(c1O)CN1CCc3cc4c(cc3[C@@H]1C2)OCO4; InChIKey PQECCKIOFCWGRJ-HNNXBMFYSA-N

Synonyms: (+)-Nandinin; (+)-Tetrahydroberberrubine; (+)-nandinine; (13aS)-10-methoxy-5,8,13,13a-tetrahydro-2H,6H-[1,3]dioxolo[4,5-g]isoquinolino[3,2-a]isoquinolin-9-ol; 10-Methoxy-2,3-(methylenedioxy)berbin-9-ol; Nandinine; S-Tetrahydroberberrubine

MetaCyc CPD-16783; ChEBI 132749

Formed in:
- O2 + (S)-Scoulerine + Reduced flavin <=> 2 H2O + H+ + Flavin + (S)-nandinine (rxn41147, EC 1.14.19.73)
- O2 + (S)-Scoulerine + reduced [NADPH--hemoprotein reductase] <=> 2 H2O + H+ + (S)-nandinine + oxidized [NADPH--hemoprotein reductase] (rxn52945)